Signed pathway graph from NCI-PID. Organism: Homo sapiens.

B-Lymphocyte activates or gives rise to (+) JNK family; p38alpha-beta-active; NF kappa B1 p50/RelA/I kappa B alpha; JNK family-active; CD40/CD40L (trimer)/TRAF2 (trimer)
B-Lymphocyte promotes (+) proteasomal ubiquitin-dependent protein catabolic process (process); regulation of germinal center formation (process); regulation of isotype switching to IgG isotypes (process); regulation of isotype switching to IgE isotypes (process)
CD40/CD40L (trimer) is a complex of CD40, CD40L (trimer)
TRAF2/CBL-b is a complex of CBLB, TRAF2, CD40/CD40L (trimer)
TRAF2/CBL-b promotes (+) proteasomal ubiquitin-dependent protein catabolic process (process)
IL4 promotes (+) regulation of isotype switching to IgG isotypes (process); regulation of isotype switching to IgE isotypes (process)
TRAF1 suppresses (-) proteasomal ubiquitin-dependent protein catabolic process (process)
CD40/CD40L (trimer)/TRAF6 is a complex of TRAF6, CD40/CD40L (trimer)
CD40/CD40L (trimer)/TRAF6 activates or gives rise to (+) p38alpha-beta-active; NF kappa B1 p50/RelA/I kappa B alpha
CD40/CD40L (trimer)/TRAF6 promotes (+) B cell affinity maturation (process); plasma cell differentiation (process)
cIAP1/cIAP2/TRAF2 is a complex of TRAF2, cIAP1/cIAP2
C4BPA/CD40 is a complex of CD40, C4BPA
C4BPA/CD40 activates or gives rise to (+) NF kappa B1 p50/RelA/I kappa B alpha
FCAMR promotes (+) B cell proliferation (process)
CD40/CD40L (trimer)/JAK3 (trimer) is a complex of Monocyte, CD40/JAK3, CD40L (trimer)
CD40/CD40L (trimer)/JAK3 (trimer) activates or gives rise to (+) STAT5A
STAT5A (dimer) is a complex of STAT5A
STAT5A (dimer) activates or gives rise to (+) STAT5A (dimer)
CD40/CD40L (trimer)/TRAF6/PI3K Class I family/CBL-b is a complex of PI3K Class I family/CBL-b, CD40/CD40L (trimer)/TRAF6
CD40/CD40L (trimer)/TRAF6/PI3K Class I family/CBL-b activates or gives rise to (+) AKT1
CD40/CD40L (trimer)/TTRAP is a complex of TTRAP, CD40/CD40L (trimer)
CD40/CD40L (trimer)/TTRAP inhibits (-) NF kappa B1 p50/RelA/I kappa B alpha
Zn2+ activates or gives rise to (+) CD40/CD40L (trimer)/TRAF2 (trimer)
CD40/CD40L (trimer)/TRAF2 (trimer) is a complex of B-Lymphocyte, TRAF6, CD40/CD40L (trimer)/TRAF2 (trimer), CBLB, TRAF2, CD40/CD40L (trimer)
CD40/CD40L (trimer)/TRAF2 (trimer) activates or gives rise to (+) JNK family-active
CD40/CD40L (trimer)/TRAF2 (trimer) promotes (+) regulation of germinal center formation (process); regulation of isotype switching to IgE isotypes (process)
CD40/CD40L (trimer)/TRAF2 (trimer)/cIAP1/cIAP2 is a complex of cIAP1/cIAP2, CD40/CD40L (trimer)/TRAF2 (trimer)
CD40/CD40L (trimer)/TRAF2 (trimer)/cIAP1/cIAP2 activates or gives rise to (+) TRAF3
TRAF3 promotes (+) proteasomal ubiquitin-dependent protein catabolic process (process)
cIAP1/cIAP2/TRAF2/TRAF3 is a complex of cIAP1/cIAP2/TRAF2, TRAF3
cIAP1/cIAP2/TRAF2/TRAF3 activates or gives rise to (+) NIK
NIK promotes (+) degradation (process)
CD40/CD40L (trimer)/TRAF3 (trimer) is a complex of TRAF3, CD40/CD40L (trimer)
CD40/CD40L (trimer)/TRAF3 (trimer) activates or gives rise to (+) JNK family
CD40/CD40L (trimer)/TRAF2 (trimer)/MEKK1 is a complex of MEKK1, CD40/CD40L (trimer)/TRAF2 (trimer)
CD40/CD40L (trimer)/TRAF2 (trimer)/MEKK1 activates or gives rise to (+) p38alpha-beta-active; MAP2K4
CD40/CD40L (trimer)/TRAF2 (trimer)/MEKK1 promotes (+) regulation of isotype switching to IgG isotypes (process); B cell proliferation (process)
MAP2K4 activates or gives rise to (+) JNK family-active
CD40/CD40L (trimer)/TRAF2 (trimer)/TRAF1 is a complex of TRAF1, CD40/CD40L (trimer)/TRAF2 (trimer)
CD40/CD40L (trimer)/TRAF2 (trimer)/TRAF1 activates or gives rise to (+) NF kappa B1 p50/RelA/I kappa B alpha
CD40/CD40L (trimer)/TRAF2 (trimer)/TRAF1 suppresses (-) proteasomal ubiquitin-dependent protein catabolic process (process)
NF kappa B1 p50/RelA/I kappa B alpha activates or gives rise to (+) NF kappa B1 p50/RelA/I kappa B alpha
NFKBIA is released or formed from NF kappa B1 p50/RelA/I kappa B alpha
NFKBIA promotes (+) proteasomal ubiquitin-dependent protein catabolic process (process)
RelA/NF kappa B1 is a complex of NF kappa B1 p50/RelA/I kappa B alpha
RelA/NF kappa B1 activates or gives rise to (+) RelA/NF kappa B1
RelA/NF kappa B1 activates transcription of (+) BCL-X(L); MYC; TNFAIP3
p38alpha-beta activates or gives rise to (+) p38alpha-beta-active
JNK family-active activates or gives rise to (+) JNK family; JUN
JNK family activates or gives rise to (+) JNK family-active

Genes (19): AKT1, C4BPA, CBLB, CD40, FCAMR, IL4, JAK3, JUN, MAP2K4, MAP3K1, MYC, NFKBIA, STAT5A, TDP2, TNFAIP3, TRAF1, TRAF2, TRAF3, TRAF6

Pathway: CD40/CD40L signaling